EC 2.7.10.2: non-specific protein-tyrosine kinase (BRENDA) (part 21 of 31)

Variants (continued):
- E324A (site-directed mutagenesis of Csk, the mutant enzyme shows unaltered interaction with the Src substrate, and slightly reduced activity with the polyEY substrate); Homo sapiens [Lee 2006]
- E338A (site-directed mutagenesis of Csk in the activation loop, mutant shows 40-60% remaining activity compared to the wild-type enzyme); Homo sapiens [Lin 2003]
- E355A naturally occuring mutation in kinase ABL1 of chronic myeloid leukemia patients; Homo sapiens [Cortes 2007]
- E355G naturally occuring mutation in kinase ABL1 of chronic myeloid leukemia patients; Homo sapiens [Cortes 2007]
- E453K naturally occuring mutation in kinase ABL1 of chronic myeloid leukemia patients; Homo sapiens [Cortes 2007]
- E459G naturally occuring mutation in kinase ABL1 of chronic myeloid leukemia patients; Homo sapiens [Cortes 2007]
- E459K naturally occuring mutation in kinase ABL1 of chronic myeloid leukemia patients; Homo sapiens [Cortes 2007]
- E459Q naturally occuring mutation in kinase ABL1 of chronic myeloid leukemia patients; Homo sapiens [Cortes 2007]
- E510A (site-directed mutagenesis of Src, the mutant enzyme shows reduced interaction with the Csk and reduced inactivation by Csk); Homo sapiens [Lee 2006]
- E510R (site-directed mutagenesis of Src, the mutant enzyme shows reduced interaction with the Csk and reduced inactivation by Csk); Homo sapiens [Lee 2006]
- E605G (missense mutation in the SH1 domain, cA1977->G); Homo sapiens [Lopez-Herrera 2007]
- E627E (the JAK2 mutation is associated with myeloproliferative disorder); Homo sapiens [Walz 2008]
- E695K (mutation in the JH2 domain of the Jak homologue hopscotch, which renders the kinase hyperactive and causes hematopoietic hyperplasia); Drosophila melanogaster [Wallace 2006]
- E864K (mutation is sufficient to support growth and downstream signaling at high concentrations of 2-(1,1-dimethylethyl)-9-fluoro-3,6-dihydro-7H-benz[h]-imidaz[4,5-f]isoquinolin-7-one, i.e. JAK inhibitor-I); Homo sapiens [Marit 2012]
- F183A (site-directed mutagenesis, about 70% reduced Csk tyrosine kinase activity compared to the wild-type enzyme); Homo sapiens [Mikkola 2003]
- F183L (site-directed mutagenesis, about 40% reduced Csk tyrosine kinase activity compared to the wild-type enzyme); Homo sapiens [Mikkola 2003]
- F183W (site-directed mutagenesis, about 50% reduced Csk tyrosine kinase activity compared to the wild-type enzyme); Homo sapiens [Mikkola 2003]
- F311I naturally occuring mutation in kinase ABL1 of chronic myeloid leukemia patients; Homo sapiens [Cortes 2007]
- F317L naturally occuring mutation in kinase ABL1 of chronic myeloid leukemia patients; Homo sapiens [Cortes 2007]
- F359C naturally occuring mutation in kinase ABL1 of chronic myeloid leukemia patients; Homo sapiens [Cortes 2007]
- F359V naturally occuring mutation in kinase ABL1 of chronic myeloid leukemia patients; Homo sapiens [Cortes 2007]
- F382A (site-directed mutagenesis, reduced activity with substrate poly(Glu4-Tyr), and highly redcuced activity with substrate [kdSrc kinase]-L-tyrosine compared to the wild-type enzyme); Homo sapiens [Lee 2003]
- F486S naturally occuring mutation in kinase ABL1 of chronic myeloid leukemia patients; Homo sapiens [Cortes 2007]
- F540S (mutant, shows absence of Btk phosphorylation on Tyr223); Homo sapiens [Perez de Diego 2008]
- FSdG299X321 (deletion in the SH2 domain, cG1058-G1137); Homo sapiens [Lopez-Herrera 2007]
- FSdN450X457 (deletion in the SH1 domain, cG1513-G1729); Homo sapiens [Lopez-Herrera 2007]
- FSiF583X597 (insertion in the SH1 domain, 518 bp insertion between exon 17 and exon 18); Homo sapiens [Lopez-Herrera 2007]
- FSiG299X312 (insertion in the SH2 domain, 579 bp insertion between exon 10 and exon 11); Homo sapiens [Lopez-Herrera 2007]
- G250E naturally occuring mutation in kinase ABL1 of chronic myeloid leukemia patients; Homo sapiens [Cortes 2007]
- G2A/C3A (mutant lacking the sites for lipid modification); Homo sapiens [Ikeda 2008]
- G2A/C3A/K275A (mutant lacking the sites for lipid modification, mutation in the ATP-binding site, kinase-dead); Homo sapiens [Ikeda 2008]
- G346A (site-directed mutagenesis of Csk in the activation loop, mutant shows decreased activity compared to the wild-type enzyme); Homo sapiens [Lin 2003]
- G831R (mutation is sufficient to support growth and downstream signaling at high concentrations of 2-(1,1-dimethylethyl)-9-fluoro-3,6-dihydro-7H-benz[h]-imidaz[4,5-f]isoquinolin-7-one, i.e. JAK inhibitor-I); Homo sapiens [Marit 2012]
- G935R (mutation is sufficient to support growth and downstream signaling at high concentrations of 2-(1,1-dimethylethyl)-9-fluoro-3,6-dihydro-7H-benz[h]-imidaz[4,5-f]isoquinolin-7-one, i.e. JAK inhibitor-I. Mutant retains kinase activity exceeding 130 microM JAK inhibitor-I); Homo sapiens [Marit 2012]
- H384A (site-directed mutagenesis, the mutant shows reduced activity compared to the wild-type Src); Homo sapiens [Kemble 2006]
- H384Q (site-directed mutagenesis, the mutant shows reduced activity compared to the wild-type Src); Homo sapiens [Kemble 2006]
- H384Q/Y416F (site-directed mutagenesis, the mutant shows reduced activity compared to the wild-type Src); Homo sapiens [Kemble 2006]
- H384Y (site-directed mutagenesis, the mutant shows reduced activity and no autophosphorylation compared to the wild-type Src); Homo sapiens [Kemble 2006]
- H384Y/Y416F (site-directed mutagenesis, the mutant shows reduced activity compared to the wild-type Src); Homo sapiens [Kemble 2006]
- H384Y/Y527F (site-directed mutagenesis, the mutant shows reduced activity compared to the wild-type Src); Homo sapiens [Kemble 2006]
- H396P (a naturally occuring Abl activation loop mutant); Homo sapiens [Tauchi 2006]
- H396P (naturally occurring mutation in the BCR/ABL kinase leading to resistance against inhibitor imatinib mesylate in cell culture in vitro); Homo sapiens [Anastasiadou 2003]
- H396P naturally occuring mutation in kinase ABL1 of chronic myeloid leukemia patients; Homo sapiens [Cortes 2007]
- H396R naturally occuring mutation in kinase ABL1 of chronic myeloid leukemia patients; Homo sapiens [Cortes 2007]
- H559R (mutation results in a partial temperature sensitivity); Fujinami sarcoma virus [Chen 1986]
- IFiM450+27 (insertion in the SH2 domain, 81 bp insertion between exon 14 and exon 15); Homo sapiens [Lopez-Herrera 2007]
- K222R (site-directed mutagenesis, about 80% reduced Csk tyrosine kinase activity compared to the wild-type enzyme); Homo sapiens [Mikkola 2003]
- K247L naturally occuring mutation in kinase ABL1 of chronic myeloid leukemia patients; Homo sapiens [Cortes 2007]
- K267M (a Hck mutant, the inability of HckK267M to undergo autophosphorylation promotes its phosphorylation at YT by CSK to a higher extent than that of wild type Hck); Homo sapiens [Chong 2006]
- K273R (mutant protein is unable to transfer the gamma-phosphate of ATP but able to bind 8-azido-ATP with an efficiency similar to that of wild-type pp56lck); Mus musculus [Carrera 1993]
- K274M (Lyn mutant, Lyn K274M does not form a stable protein complex with CHK, whereas its unphosphorylated counterpart does); Homo sapiens [Chong 2006]
- K290M (a kinase-inactive Abl mutant); Homo sapiens [Tanos 2006]
- K295M (a catalytically inactive mutant Src); Homo sapiens [Lee 2006]
- K295M (site-directed mutagenesis, inactive Src mutant); Homo sapiens [Kemble 2006]
- K298M (site-directed mutagenesis, a dominant-negative enzyme mutant); Homo sapiens [Xu 2007]
- K299M (inactive mutant, interacts with TCGAP, coexpression of FynY531F, SH2-defective R176K, and SH3-defective P134K mutants, but not K299M, with TCGAP enhance tyrosine phosphorylation of TCGAP); Homo sapiens [Liu 2006]
- K337A (site-directed mutagenesis of Csk in the activation loop, mutant shows slightly decreased activity compared to the wild-type enzyme); Homo sapiens [Lin 2003]
- K361G/K362A (the mutant shows reduced phosphorylation activity compared to the wild-type enzyme, especially with substrate poly(Glu4-Tyr)); Homo sapiens [Lin 2005a]
- K374N (mutant, residual kinase activity is present); Homo sapiens [Perez de Diego 2008]
- K430E (mutant, shows absence of Btk phosphorylation on Tyr223); Homo sapiens [Perez de Diego 2008]
- K457A (site-directed mutagenesis, mutation leads to increase in phosphorylation sites on the substrate FGFR3); Homo sapiens [Meyer 2004]
- K539L (the JAK2 mutation is associated with polycythemia vera); Homo sapiens [Walz 2008]
- K590E (site-directed mutagenesis, inactive mutant enzyme); Homo sapiens [Takashima 2003]
- K607N (the JAK2 mutation is associated with acute myelogenous leukemia); Homo sapiens [Walz 2008]
- K711E (substitution in the catalytic domain of RLK5 results in the catalytically inactive protein); Arabidopsis thaliana [Horn 1994]
- K882E (kinase-inactive JAK2 mutant); Homo sapiens [Rider 2007]
- L111P (missense mutation in the PH domain, cT497->C); Homo sapiens [Lopez-Herrera 2007]
- L111P/R288W/R544S/R562W/S578P/E605G/D639Y/R641H (mutations are due to deletions and insertions of exons and introns, respectively, which suggest splicing defects, leading to development of the X-linked agammaglobulinemia, XLA, a humoral primary immunodeficiency, in which affected patients have very low levels of peripheral B cells and a profound deficiency of all immunoglobulin isotypes, overview); Homo sapiens [Lopez-Herrera 2007]
- L145P (coiled-coil mutation activates the enzyme); Homo sapiens [Laurent 2004]
- L145P (site-directed mutagenesis, mutation in the first coiled-coil motif, mutation leads to growth arrest of yeast cells); Homo sapiens [Takashima 2003]
- L145P/L334P (site-directed mutagenesis, mutation in the first and second coiled-coil motifs, mutations lead to growth arrest of yeast cells); Homo sapiens [Takashima 2003]
- L145P/R483L (mutant enzyme shows low c-Fes colocalization with microtubules); Homo sapiens [Laurent 2004]
- L223A (site-directed mutagenesis, about 40% reduced Csk tyrosine kinase activity compared to the wild-type enzyme); Homo sapiens [Mikkola 2003]
- L223F (site-directed mutagenesis, only slightly reduced Csk tyrosine kinase activity compared to the wild-type enzyme); Homo sapiens [Mikkola 2003]
- L248V naturally occuring mutation in kinase ABL1 of chronic myeloid leukemia patients; Homo sapiens [Cortes 2007]
- L296A (site-directed mutagenesis of Csk, the mutant enzyme shows reduced interaction with the Src substrate, and reduced activity with the polyEY substrate); Homo sapiens [Lee 2006]
- L298V naturally occuring mutation in kinase ABL1 of chronic myeloid leukemia patients; Homo sapiens [Cortes 2007]
- L334P (site-directed mutagenesis, mutation in the second coiled-coil motif, mutation leads to growth arrest of yeast cells); Homo sapiens [Takashima 2003]
- L364I naturally occuring mutation in kinase ABL1 of chronic myeloid leukemia patients; Homo sapiens [Cortes 2007]
- L611S (the JAK2 mutation is associated with acute lymphocytic leukemia); Homo sapiens [Walz 2008]
- M244V naturally occuring mutation in kinase ABL1 of chronic myeloid leukemia patients; Homo sapiens [Cortes 2007]
- M351I (naturally occuring Abl mutant, the mutant is inhibitor imatinib-resistant); Homo sapiens [Tauchi 2006]
- M351T naturally occuring mutation in kinase ABL1 of chronic myeloid leukemia patients; Homo sapiens [Cortes 2007]
- M929I (mutation is sufficient to support growth and downstream signaling at high concentrations of 2-(1,1-dimethylethyl)-9-fluoro-3,6-dihydro-7H-benz[h]-imidaz[4,5-f]isoquinolin-7-one, i.e. JAK inhibitor-I); Homo sapiens [Marit 2012]
- N114A (site-directed mutagenesis in the proline-rich region, mutant of the SH3 domain, structure determination in a complex with a proline-rich peptide, comparison to the wild-type enzyme, overview); Abelson leukaemia virus [Camara-Artigas 2007]
- N326A (site-directed mutagenesis of Csk, the mutant enzyme shows reduced interaction with the Src substrate, and reduced activity with the polyEY substrate); Homo sapiens [Lee 2006]
- N391D (site-directed mutagenesis, the mutant shows highly reduced enzyme activity and can be well expressed and purified using the Escherichia coli expression system); Homo sapiens [Kemble 2006]
- N909K (mutation is sufficient to support growth and downstream signaling at high concentrations of 2-(1,1-dimethylethyl)-9-fluoro-3,6-dihydro-7H-benz[h]-imidaz[4,5-f]isoquinolin-7-one, i.e. JAK inhibitor-I); Homo sapiens [Marit 2012]
- P1057S (mutation is sufficient to support growth and downstream signaling at high concentrations of 2-(1,1-dimethylethyl)-9-fluoro-3,6-dihydro-7H-benz[h]-imidaz[4,5-f]isoquinolin-7-one, i.e. JAK inhibitor-I); Homo sapiens [Marit 2012]
- P131L (a SH3-domain mutant with increased activity compared to wild-type Abl); Homo sapiens [Tanos 2006]
- P134L (an SH3-defective mutant, no interaction with TCGAP, coexpression of FynY531F, SH2-defective R176K, and SH3-defective P134K mutants, but not K299M, with TCGAP enhance tyrosine phosphorylation of TCGAP); Homo sapiens [Liu 2006]
- Pyk2K457A (Pyk2MT, dominant negative Pyk2 mutant, inactive); Homo sapiens [Anand 2008]
- Q252H (naturally occuring Abl mutant, the mutant is inhibitor imatinib-resistant); Homo sapiens [Tauchi 2006]
- Q252H naturally occuring mutation in kinase ABL1 of chronic myeloid leukemia patients; Homo sapiens [Cortes 2007]
- Q343A (site-directed mutagenesis of Csk in the activation loop, mutant shows slightly decreased activity compared to the wild-type enzyme); Homo sapiens [Lin 2003]
- R1127K (mutation is sufficient to support growth and downstream signaling at high concentrations of 2-(1,1-dimethylethyl)-9-fluoro-3,6-dihydro-7H-benz[h]-imidaz[4,5-f]isoquinolin-7-one, i.e. JAK inhibitor-I); Homo sapiens [Marit 2012]
- R171K (SH2 domain variant containing a mutation); Homo sapiens [Xiong 2008]
- R176K (an SH2-defective mutant, interacts with TCGAP, coexpression of FynY531F, SH2-defective R176K, and SH3-defective P134K mutants, but not K299M, with TCGAP enhance tyrosine phosphorylation of TCGAP); Homo sapiens [Liu 2006]
- R279A (site-directed mutagenesis of Csk, the mutant enzyme shows reduced interaction with the Src substrate); Homo sapiens [Lee 2006]
- R281A (site-directed mutagenesis of Csk, the mutant enzyme shows reduced interaction with the Src substrate); Homo sapiens [Lee 2006]
- R281A/R283A (site-directed mutagenesis, about 90% reduced activity with substrate [kdSrc kinase]-L-tyrosine compared to the wild-type enzyme); Homo sapiens [Lee 2003]
- R283A (site-directed mutagenesis of Csk, the mutant enzyme shows highly reduced interaction with the Src substrate, and slightly reduced activity with the polyEY substrate); Homo sapiens [Lee 2006]
- R283A (site-directed mutagenesis of Csk, the mutant enzyme shows reduced interaction with the Src substrate); Homo sapiens [Lee 2006]
- R283E (site-directed mutagenesis of Csk, the mutant enzyme shows highly reduced interaction with the Src substrate); Homo sapiens [Lee 2006]
- R283K (site-directed mutagenesis of Csk, the mutant enzyme shows highly reduced interaction with the Src substrate); Homo sapiens [Lee 2006]
- R288W (missense mutation in the SH2 domain, cC1026->T); Homo sapiens [Lopez-Herrera 2007]
- R288W (mutant, residual kinase activity is present); Homo sapiens [Perez de Diego 2008]
- R28C (mutant); Homo sapiens [Perez de Diego 2008]
- R313A (site-directed mutagenesis, activity similar to the wild-type enzyme); Homo sapiens [Lin 2003]
- R388A/A390R (site-directed mutagenesis, mutations in the catalytic loop, the mutant shows slightly reduced enzyme activity and cannot be well expressed and purified using the Escherichia coli expression system); Homo sapiens [Kemble 2006]
- R389A (the mutant shows reduced phosphorylation activity compared to the wild-type enzyme, especially with substrate [kdSrc kinase]-L-tyrosine); Homo sapiens [Lin 2005a]
- R483L (mutation reverses the c-Fes colocalization with microtubules); Homo sapiens [Laurent 2004]
- R544G (mutant, residual kinase activity is present); Homo sapiens [Perez de Diego 2008]
- R544S (missense mutation in the SH1 domain, cG1796->C); Homo sapiens [Lopez-Herrera 2007]
- R544S (mutant, residual kinase activity is present); Homo sapiens [Perez de Diego 2008]
- R562W (missense mutation in the SH1 domain, cC1847->T); Homo sapiens [Lopez-Herrera 2007]
- R614A (mutant, used in autokinase activity assay); Escherichia coli [Lee 2008a]
- R614K (mutant, used in autokinase activity assay); Escherichia coli [Lee 2008a]
- R641H (missense mutation in the SH1 domain, cG2085->A); Homo sapiens [Lopez-Herrera 2007]
- R975G (mutation is sufficient to support growth and downstream signaling at high oncentrations of 2-(1,1-dimethylethyl)-9-fluoro-3,6-dihydro-7H-benz[h]-imidaz[4,5-f]isoquinolin-7-one, i.e. JAK inhibitor-I); Homo sapiens [Marit 2012]
- S273A (site-directed mutagenesis, reduced activity with substrate [kdSrc kinase]-L-tyrosine compared to the wild-type enzyme); Homo sapiens [Lee 2003]
- S280A (site-directed mutagenesis of Csk, the mutant enzyme shows reduced interaction with the Src substrate); Homo sapiens [Lee 2006]
- S280A (site-directed mutagenesis, reduced activity with substrates poly(Glu4-Tyr) and [kdSrc kinase]-L-tyrosine compared to the wild-type enzyme); Homo sapiens [Lee 2003]
- S280A/R281A/R283A/F381A (site-directed mutagenesis, about 90% reduced activity with substrate [kdSrc kinase]-L-tyrosine compared to the wild-type enzyme); Homo sapiens [Lee 2003]
- S284A (site-directed mutagenesis, reduced activity with substrates poly(Glu4-Tyr) and [kdSrc kinase]-L-tyrosine compared to the wild-type enzyme); Homo sapiens [Lee 2003]
- S340A (site-directed mutagenesis of Csk in the activation loop, mutant shows slightly decreased activity compared to the wild-type enzyme); Homo sapiens [Lin 2003]
- S341A (site-directed mutagenesis of Csk in the activation loop, mutant shows slightly decreased activity compared to the wild-type enzyme); Homo sapiens [Lin 2003]
- S381A (site-directed mutagenesis, reduced activity with substrates poly(Glu4-Tyr) and [kdSrc kinase]-L-tyrosine compared to the wild-type enzyme); Homo sapiens [Lee 2003]
- S578P (missense mutation in the SH1 domain, cT1895->C); Homo sapiens [Lopez-Herrera 2007]
- SW445P (mutation causes constitutive activation); Homo sapiens [Lin 2012]
- T315I (naturally occurring mutation in the BCR/ABL kinase leading to resistance against inhibitor imatinib mesylate in cell culture in vitro); Homo sapiens [Anastasiadou 2003]
- T315I (the mutation increases enzyme activity); Homo sapiens [Badger 2016]
- T315I naturally occuring mutation in kinase ABL1 of chronic myeloid leukemia patients; Homo sapiens [Cortes 2007]
- T336A (site-directed mutagenesis of Csk in the activation loop, mutant shows increased activity compared to the wild-type enzyme); Homo sapiens [Lin 2003]
- T342A (site-directed mutagenesis of Csk in the activation loop, mutant shows decreased activity compared to the wild-type enzyme); Homo sapiens [Lin 2003]
- T345A (site-directed mutagenesis of Csk in the activation loop, mutant shows decreased activity compared to the wild-type enzyme); Homo sapiens [Lin 2003]
- T478S (the JAK1 mutation is associated with acute myelogenous leukemia); Homo sapiens [Walz 2008]
- T495R naturally occuring mutation in kinase ABL1 of chronic myeloid leukemia patients; Homo sapiens [Cortes 2007]
- V299L naturally occuring mutation in kinase ABL1 of chronic myeloid leukemia patients; Homo sapiens [Cortes 2007]
- V617F (JAK2 gain-of-function mutation underlying myeloproliferative diseases); Mus musculus, Homo sapiens [Pesu 2008]
- V617F (impairment of JAK2 autoregulation caused by this mutation renders the JAK2 kinase constitutively active); Homo sapiens [Walz 2008]
- V617F (the activating JAK2mutation has been described in the majority of patients with Philadelphia chromosome-negative myeloproliferative disorders, the incidence of the JAK2V617F mutation is about 50% in both essential thrombocythemia and primary myelofibrosis and over 90% in polycythemia vera); Homo sapiens [Lipka 2008]
- V617F (the mutant activates downstream signaling through the signal transducers and activators of transcription, RAS/mitogen-activated protein kinase, and phosphatidylinositol 3 /AKT pathways, conferring proliferative and survival advantages in the myeloproliferative neoplasm hematopoietic progenitor cells); Homo sapiens [Wang 2009]
- V617F (the mutation is found in a significant portion of patients with myeloproliferative neoplasm, results in increased JAK2 tyrosine kinase activity, leading to clonal proliferation); Homo sapiens [Apostolidou 2009]
- V617F (the mutation is responsible for the majority of breakpoint cluster region/Abelson -negative myeloproliferative disorders); Homo sapiens [Jedidi 2009]
- V617F (the mutation modulates Skp2 gene expression through the STAT transcription factors and is regarded as the major cause of myeloproliferative disorders); Mus musculus [Furuhata 2009]
- V617F (the mutation promotes JAK2 catalytic activation and cytokine-independent signaling); Homo sapiens [Constantinescu 2008]
- V617F (the mutation within the JH2 pseudokinase domain of Jak2 is present in almost all patients with polycythemia vera, as well as high percentages also in patients with essential thrombocythemia, and idiopathic myelofibrosis); Mus musculus, Homo sapiens [Ghoreschi 2009]
- V617F the mutation leads to constitutive tyrosine phosphorylation activity and is typically associated with polycythemia vera; Homo sapiens [Yoo 2009]
- V617F/C618R the mutation is associated with polycythemia vera; Homo sapiens [Yoo 2009]
- V623A (the JAK1 mutation is associated with acute myelogenous leukemia); Homo sapiens [Walz 2008]
- V881A (mutation is sufficient to support growth and downstream signaling at high concentrations of 2-(1,1-dimethylethyl)-9-fluoro-3,6-dihydro-7H-benz[h]-imidaz[4,5-f]isoquinolin-7-one, i.e. JAK inhibitor-I); Homo sapiens [Marit 2012]
- W1038G/E1046A (site-directed mutagenesis, an inactive dominant-negative mutant, construction of transgenic mice, heterologous mutants show reduced enzyme activity and an unaltered phenotype, overview); Mus musculus [Frenzel 2006]
- W1038G/E1046R (site-directed mutagenesis, an inactive dominant-negative mutant, construction of transgenic mice, heterologous mutants show reduced enzyme activity and an unaltered phenotype, overview); Mus musculus [Frenzel 2006]
- W188A (the mutant shows increased binding to phosphorylation sites of substrates but reduced phosphorylation activity compared to the wild-type enzyme, especially with substrate poly(Glu4-Tyr)); Homo sapiens [Lin 2005a]
- W188F (the mutant shows increased binding to phosphorylation sites of substrates but reduced phosphorylation activity compared to the wild-type enzyme, especially with substrate poly(Glu4-Tyr)); Homo sapiens [Lin 2005a]
- Y223A (site-directed mutagenesis of the SH3 domain tyrosine of Btk, the mutant is not phosphorylated); Homo sapiens [Nore 2003]
- Y253F (naturally occuring Abl mutant, the mutant is inhibitor imatinib-resistant); Homo sapiens [Tauchi 2006]
- Y253F naturally occuring mutation in kinase ABL1 of chronic myeloid leukemia patients; Homo sapiens [Cortes 2007]
- Y253H (naturally occurring mutation in the BCR/ABL kinase leading to resistance against inhibitor imatinib mesylate in cell culture in vitro); Homo sapiens [Anastasiadou 2003]
- Y253H naturally occuring mutation in kinase ABL1 of chronic myeloid leukemia patients; Homo sapiens [Cortes 2007]
- Y315A (site-directed mutagenesis, activity is similar to the wild-type ZAP-70); Homo sapiens [Brdicka 2005]
- Y315F (site-directed mutagenesis, inactive ZAP-70 mutant); Homo sapiens [Brdicka 2005]
- Y319A (site-directed mutagenesis, activity is similar to the wild-type ZAP-70); Homo sapiens [Brdicka 2005]
- Y319F (site-directed mutagenesis, inactive ZAP-70 mutant); Homo sapiens [Brdicka 2005]
- Y394F (Lck F394 mutant cells show reduced tyrosine phosphorylation of the enzyme, expression of recombinant wild-type Lck in the mutant cells increases the autophosphorylation activity 3fold); Homo sapiens [Mahabeleshwar 2003a]
- Y402F (site-directed mutagenesis, mutation leads to increase in phosphorylation sites on the substrate FGFR3); Homo sapiens [Meyer 2004]
- Y505F (constitutively active Lck mutant, effect on recombinant Kv1.3 current amplitude and O2 sensitivity, overexpressing LckY505F decreased Kv1.3 current from 2.5±0.3 nA to 2.2±0.2 nA, overview); Homo sapiens [Szigligeti 2006]
- Y511A (site-directed mutagenesis of Src, the mutant enzyme shows reduced interaction with the Csk and reduced inactivation by Csk); Homo sapiens [Lee 2006]
- Y511F (site-directed mutagenesis of Src, the mutant enzyme shows reduced slightly interaction with the Csk and reduced inactivation by Csk); Homo sapiens [Lee 2006]
- Y511I (site-directed mutagenesis of Src, the mutant enzyme shows reduced interaction with the Csk and reduced inactivation by Csk); Homo sapiens [Lee 2006]
- Y511L (site-directed mutagenesis of Src, the mutant enzyme shows reduced interaction with the Csk and reduced inactivation by Csk); Homo sapiens [Lee 2006]
- Y511W (site-directed mutagenesis of Src, the mutant enzyme shows reduced slightly interaction with the Csk and reduced inactivation by Csk); Homo sapiens [Lee 2006]
- Y530F (site-directed mutagenesis, a constitutively active mutant); Homo sapiens [Xu 2007]
- Y531F (coexpression of FynY531F, SH2-defective R176K, and SH3-defective P134K mutants, but not K299M, with TCGAP enhance tyrosine phosphorylation of TCGAP); Homo sapiens [Liu 2006]
- Y551E (in complex with inhibitor dasatinib, crystal structure); Homo sapiens [Marcotte 2010]
- Y551F (site-directed mutagenesis, the mutant enzyme cannot be activated by autophosphorylation at Y551, and shows about 10fold reduced activation and activity compared to the wild-type enzyme); Homo sapiens [Dinh 2007]
- Y574A (mutant, used in autokinase activity assay); Escherichia coli [Lee 2008a]
- Y574E (mutant, used in autokinase activity assay); Escherichia coli [Lee 2008a]
- Y574F (mutant, used in autokinase activity assay); Escherichia coli [Lee 2008a]
- Y574G (mutant, used in autokinase activity assay); Escherichia coli [Lee 2008a]
- Y574N (mutant, used in autokinase activity assay); Escherichia coli [Lee 2008a]
- Y918H (mutation is sufficient to support growth and downstream signaling at high concentrations of 2-(1,1-dimethylethyl)-9-fluoro-3,6-dihydro-7H-benz[h]-imidaz[4,5-f]isoquinolin-7-one, i.e. JAK inhibitor-I); Homo sapiens [Marit 2012]

References:
[Chen 1986] Chen, L.H.; Hatada, E.; Wheatley, W.; Lee, W.H. Single amino acid substitution, from Glu1025 to Asp, of the fps oncogenic protein causes temperature sensitivity in transformation and kinase activity (1986), Virology, 155, 106-119.
[Carrera 1993] Carrera, A.C.; Alexandrov, K.; Roberts, T.M. The conserved lysine of the catalytic domain of protein kinases is actively involved in the phosphotransfer reaction and not required for anchoring ATP (1993), Proc. Natl. Acad. Sci. USA, 90, 442-446.
[Horn 1994] Horn, M.A.; Walker, J.C. Biochemical properties of the autophosphorylation of RLK5, a receptor-like protein kinase from Arabidopsis thaliana (1994), Biochim. Biophys. Acta, 1208, 65-74.
[Takashima 2003] Takashima, Y.; Delfino, F.J.; Engen, J.R.; Superti-Furga, G.; Smithgall, T.E. Regulation of c-Fes tyrosine kinase activity by coiled-coil and SH2 domains: analysis with Saccharomyces cerevisiae (2003), Biochemistry, 42, 3567-3574.
[Lin 2005a] Lin, X.; Ayrapetov, M.K.; Lee, S.; Parang, K.; Sun, G. Probing the communication between the regulatory and catalytic domains of a protein tyrosine kinase, Csk (2005), Biochemistry, 44, 1561-1567.
[Nore 2003] Nore, B.F.; Mattsson, P.T.; Antonsson, P.; Backesjo, C.M.; Westlund, A.; Lennartsson, J.; Hansson, H.; Low, P.; Ronnstrand, L.; Smith, C.I. Identification of phosphorylation sites within the SH3 domains of Tec family tyrosine kinases (2003), Biochim. Biophys. Acta, 1645, 123-132.
[Anastasiadou 2003] Anastasiadou, E.; Schwaller, J. Role of constitutively activated protein tyrosine kinases in malignant myeloproliferative disorders: an update (2003), Curr. Opin. Hematol., 10, 40-48.
[Mikkola 2003] Mikkola, E.T.; Bergman, M. Conserved hydrophobicity in the SH2-kinase linker is required for catalytic activity of Csk and CHK (2003), FEBS Lett., 544, 11-14.
[Lin 2003] Lin, X.; Lee, S.; Sun, G. Functions of the activation loop in Csk protein-tyrosine kinase (2003), J. Biol. Chem., 278, 24072-24077.
[Mahabeleshwar 2003a] Mahabeleshwar, G.H.; Kundu, G.C. Tyrosine kinase p56lck regulates cell motility and nuclear factor kappaB-mediated secretion of urokinase type plasminogen activator through tyrosine phosphorylation of IkappaBalpha following hypoxia/reoxygenation (2003), J. Biol. Chem., 278, 52598-52612.
[Meyer 2004] Meyer, A.N.; Gastwirt, R.F.; Schlaepfer, D.D.; Donoghue, D.J. The cytoplasmic tyrosine kinase Pyk2 as a novel effector of fibroblast growth factor receptor 3 activation (2004), J. Biol. Chem., 279, 28450-28457.
[Laurent 2004] Laurent, C.E.; Delfino, F.J.; Cheng, H.Y.; Smithgall, T.E. The human c-Fes tyrosine kinase binds tubulin and microtubules through separate domains and promotes microtubule assembly (2004), Mol. Cell. Biol., 24, 9351-9358.
[Brdicka 2005] Brdicka, T.; Kadlecek, T.A.; Roose, J.P.; Pastuszak, A.W.; Weiss, A. Intramolecular regulatory switch in ZAP-70: analogy with receptor tyrosine kinases (2005), Mol. Cell. Biol., 25, 4924-4933.
[Lee 2003] Lee, S.; Lin, X.; Nam, N.H.; Parang, K.; Sun, G. Determination of the substrate-docking site of protein tyrosine kinase C-terminal Src kinase (2003), Proc. Natl. Acad. Sci. USA, 100, 14707-14712.
[Camara-Artigas 2007] Camara-Artigas, A.; Palencia, A.; Martinez, J.C.; Luque, I.; Gavira, J.A.; Garcia-Ruiz, J.M. Crystallization by capillary counter-diffusion and structure determination of the N114A mutant of the SH3 domain of Abl tyrosine kinase complexed with a high-affinity peptide ligand (2007), Acta Crystallogr. Sect. D, 63, 646-652.
[Kemble 2006] Kemble, D.J.; Wang, Y.H.; Sun, G. Bacterial expression and characterization of catalytic loop mutants of SRC protein tyrosine kinase (2006), Biochemistry, 45, 14749-14754.
[Cortes 2007] Cortes, J.; Jabbour, E.; Kantarjian, H.; Yin, C.C.; Shan, J.; Obrien, S.; Garcia-Manero, G.; Giles, F.; Breeden, M.; Reeves, N.; Wierda, W.G.; Jones, D. Dynamics of BCR-ABL kinase domain mutations in chronic myeloid leukemia after sequential treatment with multiple tyrosine kinase inhibitors (2007), Blood, 110, 4005-4011.
[Wallace 2006] Wallace, T.A.; Sayeski, P.P. Jak2 tyrosine kinase: a mediator of both housekeeping and ligand-dependent gene expression? (2006), Cell Biochem. Biophys., 44, 213-222.
[Frenzel 2006] Frenzel, K.; Wallace, T.A.; McDoom, I.; Xiao, H.D.; Capecchi, M.R.; Bernstein, K.E.; Sayeski, P.P. A functional Jak2 tyrosine kinase domain is essential for mouse development (2006), Exp. Cell Res., 312, 2735-2744.
[Xu 2007] Xu, D.; Kishi, H.; Kawamichi, H.; Kajiya, K.; Takada, Y.; Kobayashi, S. Involvement of Fyn tyrosine kinase in actin stress fiber formation in fibroblasts (2007), FEBS Lett., 581, 5227-5233.
[Tauchi 2006] Tauchi, T.; Ohyashiki, K. The second generation of BCR-ABL tyrosine kinase inhibitors (2006), Int. J. Hematol., 83, 294-300.
[Liu 2006] Liu, H.; Nakazawa, T.; Tezuka, T.; Yamamoto, T. Physical and functional interaction of Fyn tyrosine kinase with a brain-enriched Rho GTPase-activating protein TCGAP (2006), J. Biol. Chem., 281, 23611-23619.
[Tanos 2006] Tanos, B.; Pendergast, A.M. Abl tyrosine kinase regulates endocytosis of the epidermal growth factor receptor (2006), J. Biol. Chem., 281, 32714-32723.
[Chong 2006] Chong, Y.P.; Chan, A.S.; Chan, K.C.; Williamson, N.A.; Lerner, E.C.; Smithgall, T.E.; Bjorge, J.D.; Fujita, D.J.; Purcell, A.W.; Scholz, G.; Mulhern, T.D.; Cheng, H.C. C-terminal Src kinase-homologous kinase (CHK), a unique inhibitor inactivating multiple active conformations of Src family tyrosine kinases (2006), J. Biol. Chem., 281, 32988-32999.
[Lee 2006] Lee, S.; Ayrapetov, M.K.; Kemble, D.J.; Parang, K.; Sun, G. Docking-based substrate recognition by the catalytic domain of a protein tyrosine kinase, C-terminal Src kinase (Csk) (2006), J. Biol. Chem., 281, 8183-8189.
[Rider 2007] Rider, L.; Shatrova, A.; Feener, E.P.; Webb, L.; Diakonova, M. JAK2 tyrosine kinase phosphorylates PAK1 and regulates PAK1 activity and functions (2007), J. Biol. Chem., 282, 30985-30996.
[Dinh 2007] Dinh, M.; Grunberger, D.; Ho, H.; Tsing, S.Y.; Shaw, D.; Lee, S.; Barnett, J.; Hill, R.J.; Swinney, D.C.; Bradshaw, J.M. Activation mechanism and steady state kinetics of Brutons tyrosine kinase (2007), J. Biol. Chem., 282, 8768-8776.
[Szigligeti 2006] Szigligeti, P.; Neumeier, L.; Duke, E.; Chougnet, C.; Takimoto, K.; Lee, S.M.; Filipovich, A.H.; Conforti, L. Signalling during hypoxia in human T lymphocytes - critical role of the src protein tyrosine kinase p56Lck in the O2 sensitivity of Kv1.3 channels (2006), J. Physiol., 573, 357-370.
[Lopez-Herrera 2007] Lopez-Herrera, G.; Berron-Ruiz, L.; Mogica-Martinez, D.; Espinosa-Rosales, F.; Santos-Argumedo, L. Characterization of Brutons tyrosine kinase mutations in Mexican patients with X-linked agammaglobulinemia (2007), Mol. Immunol., 45, 1094-1098.
[Xiong 2008] Xiong, X.; Cui, P.; Hossain, S.; Xu, R.; Warner, B.; Guo, X.; An, X.; Debnath, A.K.; Cowburn, D.; Kotula, L. Allosteric inhibition of the nonMyristoylated c-Abl tyrosine kinase by phosphopeptides derived from Abi1/Hssh3bp1 (2008), Biochim. Biophys. Acta, 1783, 737-747.
[Perez de Diego 2008] Perez de Diego, R.; Lopez-Granados, E.; Rivera, J.; Ferreira, A.; Fontan, G.; Bravo, J.; Garcia Rodriguez, M.C.; Bolland, S. Naturally occurring Brutons tyrosine kinase mutations have no dominant negative effect in an X-linked agammaglobulinaemia cellular model (2008), Clin. Exp. Immunol., 152, 33-38.
[Lee 2008a] Lee, D.C.; Zheng, J.; She, Y.M.; Jia, Z. Structure of Escherichia coli tyrosine kinase Etk reveals a novel activation mechanism (2008), EMBO J., 27, 1758-1766.
[Ikeda 2008] Ikeda, K.; Nakayama, Y.; Togashi, Y.; Obata, Y.; Kuga, T.; Kasahara, K.; Fukumoto, Y.; Yamaguchi, N. Nuclear localization of Lyn tyrosine kinase mediated by inhibition of its kinase activity (2008), Exp. Cell Res., 314, 3392-3404.
[Anand 2008] Anand, A.R.; Cucchiarini, M.; Terwilliger, E.F.; Ganju, R.K. The tyrosine kinase Pyk2 mediates lipopolysaccharide-induced IL-8 expression in human endothelial cells (2008), J. Immunol., 180, 5636-5644.
[Furuhata 2009] Furuhata, A.; Kimura, A.; Shide, K.; Shimoda, K.; Murakami, M.; Ito, H.; Gao, S.; Yoshida, K.; Tagawa, Y.; Hagiwara, K.; Takagi, A.; Kojima, T.; Suzuki, M.; Abe, A.; Naoe, T.; Murate, T. p27 deregulation by Skp2 overexpression induced by the JAK2V617 mutation (2009), Biochem. Biophys. Res. Commun., 383, 411-416.
[Jedidi 2009] Jedidi, A.; Marty, C.; Oligo, C.; Jeanson-Leh, L.; Ribeil, J.A.; Casadevall, N.; Galy, A.; Vainchenker, W.; Villeval, J.L. Selective reduction of JAK2V617F-dependent cell growth by siRNA/shRNA and its reversal by cytokines (2009), Blood, 114, 1842-1851.
[Wang 2009] Wang, Y.; Fiskus, W.; Chong, D.G.; Buckley, K.M.; Natarajan, K.; Rao, R.; Joshi, A.; Balusu, R.; Koul, S.; Chen, J.; Savoie, A.; Ustun, C.; Jillella, A.P.; Atadja, P.; Levine, R.L.; Bhalla, K.N. Cotreatment with panobinostat and JAK2 inhibitor TG101209 attenuates JAK2V617F levels and signaling and exerts synergistic cytotoxic effects against human myeloproliferative neoplastic cells (2009), Blood, 114, 5024-5033.
[Yoo 2009] Yoo, J.H.; Park, T.S.; Maeng, H.Y.; Sun, Y.K.; Kim, Y.A.; Kie, J.H.; Cho, E.H.; Song, J.; Lee, K.A.; Suh, B.; Choi, J.R. JAK2 V617F/C618R mutation in a patient with polycythemia vera: a case study and review of the literature (2009), Cancer Genet. Cytogenet., 189, 43-47.
[Apostolidou 2009] Apostolidou, E.; Kantarjian, H.M.; Verstovsek, S. JAK2 inhibitors: A reality? A hope? (2009), Clin. Lymphoma Myeloma, 9, S340-S345.
[Pesu 2008] Pesu, M.; Laurence, A.; Kishore, N.; Zwillich, S.H.; Chan, G.; O‘Shea, J.J. Therapeutic targeting of Janus kinases (2008), Immunol. Rev., 223, 132-142.
[Ghoreschi 2009] Ghoreschi, K.; Laurence, A.; OShea, J.J. Janus kinases in immune cell signaling (2009), Immunol. Rev., 228, 273-287.
[Walz 2008] Walz, C.; Cross, N.C.; Van Etten, R.A.; Reiter, A. Comparison of mutated ABL1 and JAK2 as oncogenes and drug targets in myeloproliferative disorders (2008), Leukemia, 22, 1320-1334.
[Lipka 2008] Lipka, D.B.; Hoffmann, L.S.; Heidel, F.; Markova, B.; Blum, M.C.; Breitenbuecher, F.; Kasper, S.; Kindler, T.; Levine, R.L.; Huber, C.; Fischer, T. LS104, a non-ATP-competitive small-molecule inhibitor of JAK2, is potently inducing apoptosis in JAK2V617F-positive cells (2008), Mol. Cancer Ther., 7, 1176-1184.
[Constantinescu 2008] Constantinescu, S.N.; Girardot, M.; Pecquet, C. Mining for JAK-STAT mutations in cancer (2008), Trends Biochem. Sci., 33, 122-131.
[Lin 2012] Lin, Q.; Wang, J.; Childress, C.; Yang, W. The activation mechanism of ACK1 (activated Cdc42-associated tyrosine kinase 1) (2012), Biochem. J., 445, 255-264.
[Marit 2012] Marit, M.R.; Chohan, M.; Matthew, N.; Huang, K.; Kuntz, D.A.; Rose, D.R.; Barber, D.L. Random mutagenesis reveals residues of JAK2 critical in evading inhibition by a tyrosine kinase inhibitor (2012), PLoS ONE, 7, e43437.
[Marcotte 2010] Marcotte, D.; Liu, Y.; Arduini, R.; Hession, C.; Miatkowski, K.; Wildes, C.; Cullen, P.; Hong, V.; Hopkins, B.; Mertsching, E.; Jenkins, T.; Romanowski, M.; Baker, D.; Silvian, L. Structures of human Bruton's tyrosine kinase in active and inactive conformations suggest a mechanism of activation for TEC family kinases (2010), Protein Sci., 19, 429-439.
[Badger 2016] Badger, J.; Grover, P.; Shi, H.; Panjarian, S.B.; Engen, J.R.; Smithgall, T.E.; Makowski, L. c-Abl tyrosine kinase adopts multiple active conformational states in solution (2016), Biochemistry, 55, 3251-3260.